Organism: Homo sapiens
Source: PhosphoSitePlus regulatory sites

Modified sites with a known effect (1):
- K209 acetylation: CHFNGCRkVYTKSSH | domain zf-C2H2 | process: cell growth, inhibited; transcription, induced | PMID 16230382

Protein: KLF6 (KLF transcription factor 6)
Protein type: C2H2-type zinc finger protein; DNA-binding
UniProt: Q99612
